RPS6KA2 (ribosomal protein S6 kinase A2)
Homo sapiens, PhosphoSitePlus kinase-substrate dataset

Notation: residue and position, then seven residues on each side, with modifiable residues in lower case

Substrates (3):
- ATXN1 (ataxin 1): S775 AtRKRRWsAPESRKL (in vivo and in vitro)
- CREB1 (cAMP responsive element binding protein 1): S119 EILsRRPsyRkILND in pKID (in vivo)
- RPS6KA2 (ribosomal protein S6 kinase A2): S218 DHDKRAysFCGtIEY in Pkinase (in vitro); T570 AGNGLLMtPCytANF in Pkinase (in vitro)
